The Putative Phage Spanin 10 (Spanin10) Family (TC 1.M.10)
==========================================================

Transporter Classification Database family. Class 1: Channels/Pores; subclass 1.M: .

The Putative Phage Spanin 10 (PPS10) Family

There is only one member of this family (1.M.10.1.1); there are no close spanin homologues of this protein in NCBI as of 10/21/2022.